Organism: Cladosporium cladosporioides

Member: Highly reducing polyketide synthase cla2, gene cla2, UniProt A0A0Y0M151, EC 2.3.1.-
  Function: Highly reducing polyketide synthase; part of the gene cluster that mediates the biosynthesis of cladosporin, a tricyclic octaketide that acts as an antimalarial agent though inhibition of the Plasmodium falciparum lysyl-tRNA synthetase (PubMed:26783060). The highly reducing polyketide synthase cla2 is responsible for biosynthesis up to the pentaketide stage, including of the tetrahydropyran (THP) ring, whereas the three subsequent ketide extensions with no reduction are catalyzed by the non-reducing polyketide synthase cla3 (PubMed:26783060).
  Evidence for the pathway: experimental (PMID:26783060)
Member: Non-reducing polyketide synthase cla3, gene cla3, UniProt A0A125R003, EC 2.3.1.-
  Function: Highly reducing polyketide synthase; part of the gene cluster that mediates the biosynthesis of cladosporin, a tricyclic octaketide that acts as an antimalarial agent though inhibition of the Plasmodium falciparum lysyl-tRNA synthetase (PubMed:26783060). The highly reducing polyketide synthase cla2 is responsible for biosynthesis up to the pentaketide stage, including of the tetrahydropyran (THP) ring, whereas the three subsequent ketide extensions with no reduction are catalyzed by the non-reducing polyketide synthase cla3 (PubMed:26783060).
  Evidence for the pathway: experimental (PMID:26783060)

Pathway: Secondary metabolite biosynthesis in Cladosporium cladosporioides.
